Acetyl-CoA biosynthesis in Mycoplasmoides pneumoniae (strain ATCC 29342 / M129 / Subtype 1) (Mycoplasma pneumoniae)

Class: Metabolic intermediate biosynthesis

Sub-pathway: acetyl-CoA from acetate
Step 1 of 2: Acetate kinase, gene ackA (MPN_533), UniProt P75245, EC 2.7.2.1
  acetate + ATP = acetyl phosphate + ADP [RHEA:11352]
  Cofactors: Mg(2+), Mn(2+)
  Location: Cytoplasm
  Function: Catalyzes the formation of acetyl phosphate from acetate and ATP. Can also catalyze the reverse reaction.
  Evidence for the pathway: by sequence model
Step 2 of 2: Phosphate acetyltransferase, gene pta (MPN_428), UniProt P75359, EC 2.3.1.8
  acetyl-CoA + phosphate = acetyl phosphate + CoA [RHEA:19521]
  Location: Cytoplasm
